# kelch-like protein 16 (gigaxonin)
KEGG ortholog K10453
Symbol: KLHL16, GAN

Diseases:
Giant axonal neuropathy (H01259)

Functional classification:
KEGG Orthology (KO) > Brite Hierarchies > Protein families: genetic information processing > Ubiquitin system
Ubiquitin system > Ubiquitin ligases (E3) > Multi subunit type E3 > Cul3 complex > Adoptor and target recognizing subunit (BTB)

Genes in model organisms:
Homo sapiens (human): GAN
Mus musculus (house mouse): Gan
Rattus norvegicus (rat): Gan
Danio rerio (zebrafish): gan

References:
Yang Y et al. Giant axonal neuropathy. Cell Mol Life Sci 64:601-9 (2007) PMID:17256086
Allen E et al. Gigaxonin-controlled degradation of MAP1B light chain is critical to neuronal survival. Nature 438:224-8 (2005) PMID:16227972
